Saccharomyces cerevisiae S288C: enzymatic reactions outside pathways, EC 2.3

Source: YeastCyc

Reactions:
- palmitoyl-CoA + a [protein]-L-cysteine => a [protein]-S-palmitoyl-L-cysteine + coenzyme A (EC 2.3.1.225; RXN-14554)
   enzyme: protein S-acyltransferase, gene not recorded (protein CPX-813)
- S-adenosyl-L-methionine + 7-[4-methoxy-(2-hydroxy-3-amino-3-carboxypropyl)]-wyosine37 in tRNAPhe + CO2 => 2-hydroxy-wybutosine37 in tRNAPhe + S-adenosyl-L-homocysteine + 2 H+ (EC 2.3.1.231; RXN-14540)
   enzyme: 7-(2-hydroxy-3-amino-3-methylcarboxypropyl)-wyosine methyltransferase, encoded by TYW4 (YOL141W)
- 4-coumaryl alcohol + acetyl-CoA => coumaryl acetate + coenzyme A (EC 2.3.1.224; RXN-12954)
   enzyme: 4-coumaryl alcohol acetyltransferase, encoded by ATF1 (YOR377W); evidence: experimental, PMID 28205618. Note: Phenylpropanoids such as coniferyl alcohol and 4-coumaryl alcohol may be substrates for Atf1p [PMID 28205618].
- quinoxaline-2-carboxyl adenylate + an aryl-carrier protein => a quinoxaline-2-carboxyl-[aryl-carrier protein] + AMP + H+ (EC 2.3.1; RXN-17155)
   enzyme: acyl carrier protein, encoded by ACP1 (YKL192C)
- a [histone]-L-lysine + acetyl-CoA => a [histone]-N6-acetyl-L-lysine + coenzyme A + H+ (EC 2.3.1.48; HISTONE-ACETYLTRANSFERASE-RXN)
   enzyme: histone acetyltransferase, gene not recorded (protein CPX-1333)
- a protein + an L-arginyl-[tRNAArg] => a tRNAArg + an N-terminal arginyl-[protein] (EC 2.3.2.8; ARGINYLTRANSFERASE-RXN)
   enzyme: arginyl-tRNA-protein transferase, encoded by ATE1 (YGL017W)
- a phytochelatin + glutathione => a phytochelatin + glycine (EC 2.3.2.15; 2.3.2.15-RXN)
   enzyme: phytochelatin synthase, encoded by CPC (YBR139W), PRC1 (YMR297W); evidence: experimental, PMID 17408619
- a long-chain fatty acyl-[acyl-carrier protein] + a malonyl-[acp] + H+ => a long-chain 3-oxoacyl-[acp] + CO2 + a soluble [acyl-carrier protein] (EC 2.3.1.41; 2.3.1.41-RXN)
   enzyme: 3-oxoacyl-[acyl-carrier-protein] synthase, encoded by CEM1 (YER061C); evidence: experimental, PMID 8412701, 7988550
- a long-chain fatty acyl-CoA + cholesterol => a long-chain acyl-cholesterol ester + coenzyme A (EC 2.3.1.26; STEROL-O-ACYLTRANSFERASE-RXN)
   enzyme: sterol O-acyltransferase, encoded by ARE1 (YCR048W), ARE2 (YNR019W)
- ethanol + a medium-chain fatty acyl-CoA => a medium-chain acyl ethyl ester + coenzyme A (EC 2.3.1; RXN3O-9872)
   enzyme: medium-chain fatty acid ethyl ester synthase, encoded by EEB1 (YPL095C), EHT1 (YBR177C); evidence: experimental, PMID 16361250
- acetyl-CoA + n malonyl-CoA + 2n NADPH + 4n H+ => a long-chain fatty acyl-CoA + n coenzyme A + n CO2 + 2n NADP+ (EC 2.3.1.86; FATTY-ACYL-COA-SYNTHASE-RXN)
   enzyme: fatty-acyl-CoA synthase system, encoded by FAS2 (YPL231W) + FAS1 (YKL182W); cofactors: 4'-phosphopantetheine; evidence: experimental, PMID 3031066
- malonyl-CoA + myristoyl-CoA + H+ => 3-oxo-palmitoyl-CoA + CO2 + coenzyme A (EC 2.3.1; RXN-9647)
   enzyme: 3-oxopalmitoyl-CoA synthase, encoded by ELO1 (YJL196C)
- malonyl-CoA + lauroyl-CoA + H+ => 3-oxo-myristoyl-CoA + CO2 + coenzyme A (EC 2.3.1; RXN-9646)
   enzyme: 3-oxomyristoyl-CoA synthase, encoded by ELO1 (YJL196C)
- malonyl-CoA + palmitoyl-CoA + H+ => 3-oxooctadecanoyl-CoA + CO2 + coenzyme A (EC 2.3.1.199; RXN-9543)
   enzyme: 3-oxooctadecanoyl-CoA synthase, encoded by ELO1 (YJL196C)
- coniferyl alcohol + acetyl-CoA => coniferyl acetate + coenzyme A (EC 2.3.1.224; RXN-9244)
   enzyme: coniferyl alcohol acetyltransferase, encoded by ATF1 (YOR377W); evidence: experimental, PMID 28205618. Note: There is indirect evidence that coniferyl alcohol may be a substrate for Atf1p [PMID 28205618].
- acetyl-CoA + a D-amino acid <=> an N-acetyl-D-amino acid + coenzyme A + H+ (EC 2.3.1.36; D-AMINO-ACID-N-ACETYLTRANSFERASE-RXN)
   enzyme: D-amino-acid N-acetyltransferase, encoded by HPA3 (YEL066W)
- a uridine34 in tRNA + acetyl-CoA + S-adenosyl-L-methionine + H2O => a carboxymethyluridine34 in tRNA + coenzyme A + L-methionine + 5'-deoxyadenosine + 2 H+ (EC 2.3.1.311; RXN-23599)
   enzyme: tRNA carboxymetyluridine synthase, gene not recorded (protein CPX-779); evidence: experimental, PMID 15769872
- glyoxylate + H2O + butanoyl-CoA <=> H+ + 3-ethylmalate + coenzyme A (EC 2.3.3.7; 3-ETHYLMALATE-SYNTHASE-RXN)
   enzyme: 3-ethylmalate synthase, encoded by MLS1 (YNL117W); evidence: experimental, PMID 9827558
   enzyme: 3-ethylmalate synthase, encoded by DAL7 (YIR031C); evidence: experimental, PMID 23642236
- myristoyl-CoA + an N-terminal glycyl-[protein] => an N-terminal N-myristoyl-glycyl-[protein] + coenzyme A + H+ (EC 2.3.1.97; 2.3.1.97-RXN)
   enzyme: N-myristoyl transferase, encoded by NMT1 (YLR195C)
- a sterol + a phosphatidylcholine <=> a 2-lysophosphatidylcholine + a steryl-ester (EC 2.3.1.43; 2.3.1.43-RXN)
   enzyme: Lecithin cholesterol acyl transferase, encoded by LRO1 (YNR008W)
- a 1,2-diacyl-sn-glycerol + a phospholipid => a triacyl-sn-glycerol + a lysophospholipid (EC 2.3.1.158; 2.3.1.158-RXN)
   enzyme: phospholipid:diacylglycerol acyltransferase, encoded by LRO1 (YNR008W)
- an L-arginyl-[tRNAArg] + an N-terminal 3-sulfo-L-alanyl-[protein] => a tRNAArg + an N-terminal L-arginiyl-3-sulfo-L-alanyl-[protein] + H+ (EC 2.3.2.8; RXN-17891)
   enzyme: arginyltransferase, encoded by ATE1 (YGL017W)
- an L-arginyl-[tRNAArg] + an N-terminal 3-sulfino-L-alanyl-[protein] => a tRNAArg + an N-terminal L-arginiyl-3-sulfino-L-alanyl-[protein] + H+ (EC 2.3.2.8; RXN-17890)
   enzyme: arginyltransferase, encoded by ATE1 (YGL017W)
- an L-arginyl-[tRNAArg] + an N-terminal L-aspartyl-[protein] <=> a tRNAArg + an N-terminal L-arginiyl-L-aspartyl-[protein] + H+ (EC 2.3.2.8; RXN-17889)
   enzyme: arginyltransferase, encoded by ATE1 (YGL017W)
- an L-arginyl-[tRNAArg] + an N-terminal L-glutamyl-[protein] => a tRNAArg + an N-terminal L-arginiyl-L-glutamyl-[protein] + H+ (EC 2.3.2.8; RXN-17888)
   enzyme: arginyltransferase, encoded by ATE1 (YGL017W)
